# The Pore-forming Amphipathic Helical Peptide HP(2-20) (HP2-20) Family (TC 1.C.82)

Transporter Classification Database family. Class 1: Channels/Pores; subclass 1.C: Pore-Forming Toxins (Proteins and Peptides). 2 transport systems.

1.C.82.1.1  Pore-forming peptide HP(2-20) (Park et al., 2008). (derived from the ribosomal protein L1 N-terminus). The 3-D structure is known (1P0G_A).
  Example: HP(2-20) of Helicobacter pylori (Q9ZK21) [Bacteria]
  Substrates: molecule
  Protein: rplA (Q9ZK21) - Large ribosomal subunit protein uL1 - Helicobacter pylori (strain J99 / ATCC 700824) (Campylobacter pylori J99) - Cell outer membrane / Multi-pass membrane protein
  PMIDs: 9923682
  Pfam: PF00687

1.C.82.1.2  50S ribosomal protein L1 of 230 aas
  Example: L1 of Snodgrassella alvi
  Protein: WP_078474522.1 - 50S ribosomal protein L1 - Snodgrassella alvi